8-oxo-GMP (cpd23376) in ModelSEED biochemistry

formula C10H12N5O9P, charge -2, mass 379.0; SMILES Nc1nc2c([nH]c(=O)n2[C@@H]2O[C@H](COP(=O)([O-])[O-])[C@@H](O)[C@H]2O)c(=O)[nH]1; InChIKey MDSQIQSLWQTQDK-UMMCILCDSA-L

Synonyms: 7,8-dihydro-8-oxo-guanosine 5'-phosphate; 8-oxo-guanosine monophosphate

MetaCyc CPD-12367; ChEBI 145694

Formed in:
- H2O + 8-oxo-GTP => PPi + 8-oxo-GMP (rxn21780, EC 3.6.1.-)
- H2O + 8-oxo-GDP => Phosphate + 8-oxo-GMP (rxn45648)